Pathway: phosphatidylethanolamine biosynthesis
Organism: Komagataella phaffii (strain GS115 / ATCC 20864) (Yeast) (Pichia pastoris)

Class: Phospholipid metabolism

Sub-pathway: phosphatidylethanolamine from CDP-diacylglycerol
Step 2 of 2: Phosphatidylserine decarboxylase proenzyme 1, mitochondrial, gene PSD1 (PAS_chr1-4_0019), UniProt C4QX80, EC 4.1.1.65
  a 1,2-diacyl-sn-glycero-3-phospho-L-serine + H(+) = a 1,2-diacyl-sn-glycero-3-phosphoethanolamine + CO2 [RHEA:20828]
  Cofactors: pyruvate
  Location: [Phosphatidylserine decarboxylase 1 beta chain]: Mitochondrion inner membrane; Single-pass membrane protein; Intermembrane side. [Phosphatidylserine decarboxylase 1 alpha chain]: Mitochondrion inner membrane; Peripheral membrane protein; Intermembrane side
  Function: Catalyzes the formation of phosphatidylethanolamine (PtdEtn) from phosphatidylserine (PtdSer). Plays a central role in phospholipid metabolism and in the interorganelle trafficking of phosphatidylserine.
  Evidence for the pathway: by sequence model
Step 2 of 2: Phosphatidylserine decarboxylase proenzyme 2, gene PSD2 (PAS_chr3_1127), UniProt C4R360, EC 4.1.1.65
  a 1,2-diacyl-sn-glycero-3-phospho-L-serine + H(+) = a 1,2-diacyl-sn-glycero-3-phosphoethanolamine + CO2 [RHEA:20828]
  Cofactors: pyruvate, Ca(2+)
  Location: Golgi apparatus membrane; Peripheral membrane protein; Cytoplasmic side. Endosome membrane; Peripheral membrane protein; Cytoplasmic side
  Evidence for the pathway: by sequence model
